Organism: Escherichia coli K-12 MG1655
Location: Cell inner membrane; Multi-pass membrane protein
General function: Involved in cobalamin transport
Specific function: Part of the ABC transporter complex BtuCDF involved in vitamin B12 import. Involved in the translocation of the substrate across the membrane

## Metabolites
Cyanocobalamin

## Gene Ontology
Component: cell part; membrane
Function: transporter activity
Process: establishment of localization; transport

## References
PMID 19376874

Protein: Vitamin B12 import system permease protein BtuC (btuC, BWG_1525, UniProt C4ZYH3)